o-Nitrobenzoate + 2 NADPH + 2 H+ <=> o-Hydroxylaminobenzoate + 2 NADP+ + H2O
KEGG reaction R07727

Equation:
o-Nitrobenzoate + 2 NADPH + 2 H+ <=> o-Hydroxylaminobenzoate + 2 NADP+ + H2O

Compounds:
- H2O (C00001, H2O)
- NADPH (C00005, C21H30N7O17P3)
- NADP+ (C00006, C21H29N7O17P3)
- H+ (C00080, H)
- o-Nitrobenzoate (C16234, C7H5NO4)
- o-Hydroxylaminobenzoate (C16235, C7H7NO3)

Substrate-product pairs:
- NADPH / NADP+ (RC00001)
- o-Nitrobenzoate / o-Hydroxylaminobenzoate (RC00250)

Pathways:
- Aminobenzoate degradation (map00627)
- Microbial metabolism in diverse environments (map01120)

Enzymes:
- (EC 1.7.1.-)

Orthologs:
- 2-nitrobenzoate nitroreductase (nbaA, K15055)

Comment:
- nitrobenzoate nitroreductase: NbaA
